MNXR197656: reaction in the MetaNetX namespace

Reaction: FMNH2 + 3 H(+) + 5-deoxy-dihydrokalafungin + O2 = FMN + Dihydrokalafungin dihydroquinone form + H2O
Mass and charge balanced.
Compounds:
- FMNH2 (MNXM1107623; chebi:57618), C17H21N4O9P, charge -2, SMILES CC1=C(C)C=C2C(=C1)NC1=C(NC(=O)NC1=O)N2C[C@H](O)[C@H](O)[C@H](O)COP(=O)([O-])[O-]
- H(+) (MNXM1; mnx:PROTON), H, charge 1, SMILES [H+]
- 5-deoxy-dihydrokalafungin (MNXM730789; metacycM:CPD1A0-6112), C16H15O5, charge -1, SMILES C[C@H]1O[C@H](CC(=O)[O-])CC2=CC3=C(C(O)=CC=C3)C(O)=C21
- O2 (MNXM735438; chebi:15379), O2, charge 0, SMILES O=O
- FMN (MNXM1364147; chebi:17621), C17H21N4O9P, charge 0, SMILES CC1=C(C)C=C2C(=C1)N=C1C(=O)NC(=O)N=C1N2C[C@H](O)[C@H](O)[C@H](O)COP(=O)(O)O
- Dihydrokalafungin dihydroquinone form (MNXM722966; chebi:81706), C16H16O6, charge 0, SMILES C[C@H]1O[C@H](CC(=O)O)CC2=C(O)C3=CC=CC(O)=C3C(O)=C21
- H2O (WATER; mnx:WATER), H2O, charge 0, SMILES [H]O[H]

The same reaction in each source database:
- ModelSEED rxn43719: O2 + FMNH2 + 5-Deoxodihydrokalafungin = H2O + FMN + Dihydrokalafungin dihydroquinone form
